Organism: Homo sapiens
Source: Lambert2018, tfcat annot

Members (3):
PURA, PURB, TOPORS

Category: DNA Binding;Single stranded RNA/DNA binding;TF Gene